# CNTN4
Organism: Gallus gallus

Ligands in cell-cell communication lists:
APLP2: listed by ConnectomeDB2025; inferred from the human pair; PMID 34958801
APP: listed by ConnectomeDB2025; PMID 31318883, 34958801
PTPRG (Receptor-type tyrosine-protein phosphatase gamma): listed by ConnectomeDB2025; inferred from the human pair; PMID 20133774